Organism: Homo sapiens
Source: miRTarBase
Content: experimentally tested microRNA to target interactions; genes are those of the organism named

Weak evidence from HITS-CLIP, PMID 19536157 (2):
- AJAP1 (adherens junctions associated protein 1)
- PRDM12 (PR/SET domain 12)

Weak evidence from HITS-CLIP, PMID 23313552 (6):
ALG14, CCDC120, CDKN2B, DHDDS, EMC1, MTA1

Weak evidence from HITS-CLIP, PMID 23824327 (5):
PTPN3 ANKFY1 GAN GALNT2 ABCB5

Weak evidence from HITS-CLIP, PMID 27418678 (4):
- NOS1 (nitric oxide synthase 1)
- COX19 (cytochrome c oxidase assembly factor COX19)
- DNAH9 (dynein axonemal heavy chain 9)
- COX6B1 (cytochrome c oxidase subunit 6B1)

Weak evidence from PAR-CLIP, PMID 20371350 (5):
BAK1, FANCF, HRH2, PIGP, PPP1R16B

Weak evidence from PAR-CLIP, PMID 21572407 (5):
- PEX11B (peroxisomal biogenesis factor 11 beta)
- PVR (PVR cell adhesion molecule)
- RPL10 (ribosomal protein L10)
- SNAP47 (synaptosome associated protein 47)
- SPARC (secreted protein acidic and cysteine rich)

Weak evidence from PAR-CLIP, PMID 22012620 (3):
LEFTY1 IGF1R TET3

Weak evidence from PAR-CLIP, PMID 22100165 (1):
HDIP1

Weak evidence from PAR-CLIP, PMID 23446348 (4):
ZNF860, CTSB, SRM, ADRM1

Weak evidence from PAR-CLIP, PMID 23592263 (66):
- ABHD2 (abhydrolase domain containing 2, acylglycerol lipase)
- ACSBG1 (acyl-CoA synthetase bubblegum family member 1)
- ACTR3B (actin related protein 3B)
- AK2 (adenylate kinase 2)
- AREL1 (apoptosis resistant E3 ubiquitin protein ligase 1)
- ARRB2 (arrestin beta 2)
- ATG9A (autophagy related 9A)
- BCL2L1 (BCL2 like 1)
- BPTF (bromodomain PHD finger transcription factor)
- C1RL (complement C1r subcomponent like)
- CD207 (CD207 molecule)
- CES2 (carboxylesterase 2)
- CFL2 (cofilin 2)
- CLSPN (claspin)
- COX15 (cytochrome c oxidase assembly factor COX15)
- CPA4 (carboxypeptidase A4)
- EDN1 (endothelin 1)
- EN2 (engrailed homeobox 2)
- FEM1A (fem-1 homolog A)
- G3BP1 (G3BP stress granule assembly factor 1)
- GABRR2 (gamma-aminobutyric acid type A receptor subunit rho2)
- GBA2 (glucosylceramidase beta 2)
- GRIN2A (glutamate ionotropic receptor NMDA type subunit 2A)
- GSR (glutathione-disulfide reductase)
- HSPA4 (heat shock protein family A (Hsp70) member 4)
- KRT80 (keratin 80)
- LCE1A (late cornified envelope 1A)
- LINC02691 (long independently transcribed non-coding RNA 2691)
- MCRIP1 (MAPK regulated corepressor interacting protein 1)
- MLXIP (MLX interacting protein)
- MORF4L2 (mortality factor 4 like 2)
- NEDD4L (NEDD4 like E3 ubiquitin protein ligase)
- NME1-NME2 (NME1-NME2 readthrough)
- NME2 (NME/NM23 nucleoside diphosphate kinase 2)
- NOS1AP (nitric oxide synthase 1 adaptor protein)
- PALM2AKAP2 (PALM2 and AKAP2 fusion)
- PAX5 (paired box 5)
- PLXNA1 (plexin A1)
- PLXND1 (plexin D1)
- PNMA8B (PNMA family member 8B)
- PPM1H (protein phosphatase, Mg2+/Mn2+ dependent 1H)
- RBM28 (RNA binding motif protein 28)
- RIN3 (Ras and Rab interactor 3)
- RNF126 (ring finger protein 126)
- RNF185 (ring finger protein 185)
- RRM1 (ribonucleotide reductase catalytic subunit M1)
- RUSF1 (RUS family member 1)
- SHISAL1 (shisa like 1)
- SP2 (Sp2 transcription factor)
- SPNS1 (SPNS lysolipid transporter 1, lysophospholipid)
- STX6 (syntaxin 6)
- TG (thyroglobulin)
- TMED10 (transmembrane p24 trafficking protein 10)
- TNPO2 (transportin 2)
- TPM2 (tropomyosin 2)
- TSR1 (TSR1 ribosome maturation factor)
- TXNDC16 (thioredoxin domain containing 16)
- UCK2 (uridine-cytidine kinase 2)
- VMA21 (vacuolar ATPase assembly factor VMA21)
- WIPF2 (WAS/WASL interacting protein family member 2)
- WNT3 (Wnt family member 3)
- WNT7B (Wnt family member 7B)
- XRCC3 (X-ray repair cross complementing 3)
- ZDHHC6 (zDHHC palmitoyltransferase 6)
- ZNF641 (zinc finger protein 641)
- ZNF70 (zinc finger protein 70)

Weak evidence from PAR-CLIP, PMID 24398324 (3):
- TMEM94 (transmembrane protein 94)
- MORC4 (MORC family CW-type zinc finger 4)
- PLCG2 (phospholipase C gamma 2)

Weak evidence from PAR-CLIP, PMID 26701625 (46):
- ANKS1A (ankyrin repeat and sterile alpha motif domain containing 1A)
- ATXN1L (ataxin 1 like)
- C22orf39 (chromosome 22 open reading frame 39)
- CACNA1H (calcium voltage-gated channel subunit alpha1 H)
- CASTOR2 (cytosolic arginine sensor for mTORC1 subunit 2)
- CD226 (CD226 molecule)
- CLDN4 (claudin 4)
- DUS2 (dihydrouridine synthase 2)
- EPN2 (epsin 2)
- FKBP4 (FKBP prolyl isomerase 4)
- HDAC5 (histone deacetylase 5)
- HIC2 (HIC ZBTB transcriptional repressor 2)
- KLHL36 (kelch like family member 36)
- LASP1 (LIM and SH3 protein 1)
- LIPH (lipase H)
- LMNB2 (lamin B2)
- MKNK2 (MAPK interacting serine/threonine kinase 2)
- MLF2 (myeloid leukemia factor 2)
- N4BP1 (NEDD4 binding protein 1)
- NFE2L1 (NFE2 like bZIP transcription factor 1)
- NFIC (nuclear factor I C)
- NLGN2 (neuroligin 2)
- NPTXR (neuronal pentraxin receptor)
- NTSR1 (neurotensin receptor 1)
- P4HB (prolyl 4-hydroxylase subunit beta)
- PDLIM5 (PDZ and LIM domain 5)
- PHACTR4 (phosphatase and actin regulator 4)
- PLAGL2 (PLAG1 like zinc finger 2)
- POLL (DNA polymerase lambda)
- POTEG (POTE ankyrin domain family member G)
- POTEM (POTE ankyrin domain family member M)
- RAD51 (RAD51 recombinase)
- RNF187 (ring finger protein 187)
- RPL13A (ribosomal protein L13a)
- SCN4B (sodium voltage-gated channel beta subunit 4)
- SEC16A (SEC16 homolog A, endoplasmic reticulum export factor)
- SELENON (selenoprotein N)
- SEPTIN9 (septin 9)
- SETD7 (SET domain containing 7, histone lysine methyltransferase)
- SF1 (splicing factor 1)
- SLC16A3 (solute carrier family 16 member 3)
- TNFAIP1 (TNF alpha induced protein 1)
- TOMM40 (translocase of outer mitochondrial membrane 40)
- TTLL12 (tubulin tyrosine ligase like 12)
- ZC3H7B (zinc finger CCCH-type containing 7B)
- ZNF609 (zinc finger protein 609)

Weak evidence from PAR-CLIP, PMID 27292025 (4):
KCNIP3, CASP8, BACE2, ZNF347

microRNA: hsa-miR-4710
